Regulation of cilium assembly enabled by ift74 Drer
GO-CAM causal activity model. Organism: Danio rerio.
Gene products: ift74

Activities:
1. activity of ift74 [mutant phenotype: PMID 33531668]
   is causally upstream of or within regulation of cilium assembly [mutant phenotype: PMID 33531668]